Reaction: H(+) + pyridoxal + NADPH = pyridoxine + NADP(+)
Mass and charge balanced.

The same reaction in each source database:
- BiGG: Nicotinamide adenine dinucleotide phosphate + Pyridoxine = H+ + Nicotinamide adenine dinucleotide phosphate - reduced + Pyridoxal
- KEGG: Pyridoxine + NADP+ <=> Pyridoxal + NADPH + H+
- MetaCyc: NADP+ + pyridoxine <=> H+ + NADPH + pyridoxal
- Rhea: pyridoxine + NADP(+) = pyridoxal + NADPH + H(+)
- SABIO-RK: NADP+ + Pyridoxine = H+ + NADPH + Pyridoxal
- ModelSEED: NADP + Pyridoxol = NADPH + H+ + Pyridoxal

Names: Pyridoxine:NADP+ 4-oxidoreductase; pyridoxine:NADP+ 4-oxidoreductase; R01708; pyridoxin dehydrogenase; pyridoxine 4-dehydrogenase; pyridoxine dehydrogenase; pyridoxol dehydrogenase; PYRIDOXINE-4-DEHYDROGENASE-RXN.d
EC numbers: 1.1.1.65 (pyridoxine 4-dehydrogenase)
Source identifiers: BiGG PYDXOR, KEGG R01708, MetaCyc PYRIDOXINE-4-DEHYDROGENASE-RXN, Rhea 16129, SABIO-RK 1820, ModelSEED rxn01249, ModelSEED rxn38275
MetaNetX MNXR103366
